# spoIVFA to spoIVFB operon

Organism: Bacillus subtilis 168
Source: SubtiWiki

Genes in order:
1. spoIVFA (BSU_27980): inhibitor of SpoIVFB metalloprotease
2. spoIVFB (BSU_27970): intramembrane metalloprotease

Sigma factor: sigE
Repressed by: spoIIID
